Organism: Dictyostelium discoideum
Source: Gene Ontology annotations (dictyBase)

Targets (2):
- gpaB (P16051), G-protein subunit alpha 2: target of guanyl-nucleotide exchange factor activity, direct assay, PMID 23576747
- gpaD (P34042), G-protein subunit alpha 4: target of guanyl-nucleotide exchange factor activity, direct assay, PMID 23576747

Protein: DDB_G0292036
Regulator gene: hypothetical protein
